Protein-Phosphoserines (cpd27951) in ModelSEED biochemistry

formula C3H5NO5PR2, charge -1; SMILES *[NH2+][C@@H](COP(=O)([O-])[O-])C(*)=O

Synonyms: a [protein] L-phosphoserine; a [protein]-O-phospho-L-serine

MetaCyc Protein-Phosphoserines

Formed in:
- ATP + Protein-L-serines <=> ADP + H+ + Protein-Phosphoserines (rxn43432, EC 2.7.11.11, 2.7.12.1)
Consumed in:
- H2O + Protein-Phosphoserines <=> Phosphate + Protein-L-serines (rxn25937, EC 3.1.3.-)